arachidonylcyclopropylamide
Rattus norvegicus, Comparative Toxicogenomics Database, MeSH C119324

Arachidonylcyclopropylamide results in decreased expression of protein:
- Bdnf, Ntrk2 (PMID 28167133)

Arachidonylcyclopropylamide results in decreased phosphorylation of protein:
- Creb1 (PMID 28167133)

Interactions in context:
- [N-Methyl-3,4-methylenedioxyamphetamine co-treated with arachidonylcyclopropylamide co-treated with 2-Amino-5-phosphonovalerate] results in decreased expression of BDNF protein (PMID 28167133)
- [N-Methyl-3,4-methylenedioxyamphetamine co-treated with arachidonylcyclopropylamide co-treated with 2-Amino-5-phosphonovalerate] results in decreased phosphorylation of CREB1 protein (PMID 28167133)
- [N-Methyl-3,4-methylenedioxyamphetamine co-treated with arachidonylcyclopropylamide co-treated with 2-Amino-5-phosphonovalerate] results in decreased expression of NTRK2 protein (PMID 28167133)

Effects on cell and tissue processes:
- arachidonylcyclopropylamide promotes the reaction [[Lithium Chloride results in increased abundance of Lithium] which results in decreased memory], in Hippocampus (PMID 31715133)
- arachidonylcyclopropylamide results in decreased memory, in Hippocampus (PMID 31715133)
- [Lithium Chloride results in increased abundance of Lithium] promotes the reaction [arachidonylcyclopropylamide results in decreased memory], in Hippocampus (PMID 31715133)
- arachidonylcyclopropylamide affects transmission of nerve impulse, in Central Amygdaloid Nucleus (PMID 28167133)
- [N-Methyl-3,4-methylenedioxyamphetamine co-treated with arachidonylcyclopropylamide co-treated with 2-Amino-5-phosphonovalerate] affects transmission of nerve impulse, in Central Amygdaloid Nucleus (PMID 28167133)
- arachidonylcyclopropylamide promotes the reaction [[Lithium Chloride results in increased abundance of Lithium] which results in decreased visual learning], in Hippocampus (PMID 31715133)
- arachidonylcyclopropylamide results in decreased visual learning, in Hippocampus (PMID 31715133)
- [Lithium Chloride results in increased abundance of Lithium] promotes the reaction [arachidonylcyclopropylamide results in decreased visual learning], in Hippocampus (PMID 31715133)
